Pathway figure: Stepwise overview of the mechanisms of sprouty and SPRED negative regulation of FGF signalling
Paper: Cosuppression of Sprouty and Sprouty-Related Negative Regulators of FGF Signalling in Prostate Cancer: A Working Hypothesis. Stephen J. Assinder, et al. Biomed Res Int. 2015;2015:827462. PMC4449890, Figure 1

Caption: A stepwise overview of the mechanisms of sprouty and SPRED negative regulation of FGF signalling. Activation of the tyrosine kinase receptor (FGFR) results in (1) phosphorylation of Ras and subsequent activation of the MAPK signalling cascade (blue arrows); (2) FGFR activation also results in the direct activation by of Sprys by phosphorylation and increased expression via Ras-MAPK pathway (see inset: western blot of increased SPRY2 following FGF1 (10 ng·mL−1) treatment of normal prostate epithelial cells); subsequent sequestration of the FGFR signalling molecule Grb (3) by pSPRY results in (4) suppression of FGF signalling. Similarly, activation of FGFR results in Spred heterodimerisation and subsequent complexing with Raf (5) resulting in inhibition of MEK activation (6).
